N-(3-oxododecanoyl)homoserine lactone
Homo sapiens, Comparative Toxicogenomics Database, MeSH C109860

N-(3-oxododecanoyl)homoserine lactone results in decreased expression of mRNA:
- P2RY2, P2RY4 (PMID 10496880)

Interactions in context:
- Ibuprofen inhibits the reaction [N-(3-oxododecanoyl)homoserine lactone results in decreased expression of P2RY2 mRNA] (PMID 10496880)
- PON2 protein results in increased susceptibility to N-(3-oxododecanoyl)homoserine lactone (PMID 25627690)
